Deoxycholic Acid (part 3 of 11)
Homo sapiens, Comparative Toxicogenomics Database, MeSH D003840

- [Triclosan co-treated with Glycochenodeoxycholic Acid co-treated with Deoxycholic Acid co-treated with Chenodeoxycholic Acid co-treated with Glycodeoxycholic Acid co-treated with Glycocholic Acid] results in decreased expression of C9 mRNA (PMID 34589561)
- [Glycochenodeoxycholic Acid co-treated with Deoxycholic Acid co-treated with Chenodeoxycholic Acid co-treated with Glycodeoxycholic Acid co-treated with Glycocholic Acid co-treated with 6-hydroxy-5-((p- sulfophenyl)azo)-2-naphthalenesulfonic acid disodium salt] results in decreased expression of CACNA2D1 mRNA (PMID 33819548)
- [Glycochenodeoxycholic Acid co-treated with Deoxycholic Acid co-treated with Chenodeoxycholic Acid co-treated with Glycodeoxycholic Acid co-treated with Glycocholic Acid co-treated with Acetaminophen] results in decreased expression of CACNA2D1 mRNA (PMID 33819548)
- [Glycochenodeoxycholic Acid co-treated with Deoxycholic Acid co-treated with Chenodeoxycholic Acid co-treated with Glycodeoxycholic Acid co-treated with Glycocholic Acid co-treated with Cyclosporine] results in decreased expression of CACNA2D1 mRNA (PMID 33819548)
- [Glycochenodeoxycholic Acid co-treated with Deoxycholic Acid co-treated with Chenodeoxycholic Acid co-treated with Glycodeoxycholic Acid co-treated with Glycocholic Acid co-treated with nefazodone] results in decreased expression of CACNA2D1 mRNA (PMID 33819548)
- [Tartrazine co-treated with Glycochenodeoxycholic Acid co-treated with Deoxycholic Acid co-treated with Chenodeoxycholic Acid co-treated with Glycodeoxycholic Acid co-treated with Glycocholic Acid] results in increased expression of CALB1 mRNA (PMID 34589561)
- Aspirin inhibits the reaction [Deoxycholic Acid results in increased activity of CASP3 protein] (PMID 17644113)
- CASP3 protein affects the susceptibility to Deoxycholic Acid (PMID 12507930)
- cobaltiprotoporphyrin inhibits the reaction [Deoxycholic Acid results in increased cleavage of CASP3 protein] (PMID 21362092)
- Deoxycholic Acid results in increased cleavage of and results in increased activity of CASP3 protein (PMID 19054763)
- Aspirin inhibits the reaction [Deoxycholic Acid results in increased activity of CASP6 protein] (PMID 17644113)
- CASP6 protein affects the susceptibility to Deoxycholic Acid (PMID 12507930)
- Aspirin inhibits the reaction [Deoxycholic Acid results in increased activity of CASP9 protein] (PMID 17644113)
- cobaltiprotoporphyrin inhibits the reaction [Deoxycholic Acid results in increased cleavage of CASP9 protein] (PMID 21362092)
- Deoxycholic Acid results in increased cleavage of and results in increased activity of CASP9 protein (PMID 19054763)
- [Atazanavir Sulfate co-treated with Glycochenodeoxycholic Acid co-treated with Deoxycholic Acid co-treated with Chenodeoxycholic Acid co-treated with Glycodeoxycholic Acid co-treated with Glycocholic Acid] results in decreased expression of CAT mRNA (PMID 32152650)
- [Cyclosporine co-treated with Glycochenodeoxycholic Acid co-treated with Deoxycholic Acid co-treated with Chenodeoxycholic Acid co-treated with Glycodeoxycholic Acid co-treated with Glycocholic Acid] results in decreased expression of CAT mRNA (PMID 32152650)
- [Glycochenodeoxycholic Acid co-treated with Deoxycholic Acid co-treated with Chenodeoxycholic Acid co-treated with Glycodeoxycholic Acid co-treated with Glycocholic Acid co-treated with 6-hydroxy-5-((p- sulfophenyl)azo)-2-naphthalenesulfonic acid disodium salt] results in decreased expression of CAT mRNA (PMID 33819548)
- [Glycochenodeoxycholic Acid co-treated with Deoxycholic Acid co-treated with Chenodeoxycholic Acid co-treated with Glycodeoxycholic Acid co-treated with Glycocholic Acid co-treated with Acetaminophen] results in decreased expression of CAT mRNA (PMID 33819548)
- [Glycochenodeoxycholic Acid co-treated with Deoxycholic Acid co-treated with Chenodeoxycholic Acid co-treated with Glycodeoxycholic Acid co-treated with Glycocholic Acid co-treated with Tartrazine] results in decreased expression of CAT mRNA (PMID 33819548)
- [Glycochenodeoxycholic Acid co-treated with Deoxycholic Acid co-treated with Chenodeoxycholic Acid co-treated with Glycodeoxycholic Acid co-treated with Glycocholic Acid co-treated with Triclosan] results in decreased expression of CAT mRNA (PMID 33819548)
- [nefazodone co-treated with Glycochenodeoxycholic Acid co-treated with Deoxycholic Acid co-treated with Chenodeoxycholic Acid co-treated with Glycodeoxycholic Acid co-treated with Glycocholic Acid] results in decreased expression of CAT mRNA (PMID 32152650)
- [Cyclosporine co-treated with Glycochenodeoxycholic Acid co-treated with Deoxycholic Acid co-treated with Chenodeoxycholic Acid co-treated with Glycodeoxycholic Acid co-treated with Glycocholic Acid] results in decreased expression of CBR1 mRNA (PMID 32152650)
- [nefazodone co-treated with Glycochenodeoxycholic Acid co-treated with Deoxycholic Acid co-treated with Chenodeoxycholic Acid co-treated with Glycodeoxycholic Acid co-treated with Glycocholic Acid] results in decreased expression of CBR1 mRNA (PMID 32152650)
- [Acetaminophen co-treated with Glycochenodeoxycholic Acid co-treated with Deoxycholic Acid co-treated with Chenodeoxycholic Acid co-treated with Glycodeoxycholic Acid co-treated with Glycocholic Acid] results in increased expression of CCDC85B mRNA (PMID 34589561)
- [Tartrazine co-treated with Glycochenodeoxycholic Acid co-treated with Deoxycholic Acid co-treated with Chenodeoxycholic Acid co-treated with Glycodeoxycholic Acid co-treated with Glycocholic Acid] results in increased expression of CCL2 mRNA (PMID 34589561)
- [Cyclosporine co-treated with Glycochenodeoxycholic Acid co-treated with Deoxycholic Acid co-treated with Chenodeoxycholic Acid co-treated with Glycodeoxycholic Acid co-treated with Glycocholic Acid] results in increased expression of CCR2 mRNA (PMID 32152650)
- [nefazodone co-treated with Glycochenodeoxycholic Acid co-treated with Deoxycholic Acid co-treated with Chenodeoxycholic Acid co-treated with Glycodeoxycholic Acid co-treated with Glycocholic Acid] results in increased expression of CCR2 mRNA (PMID 32152650)
- Deoxycholic Acid results in decreased glycosylation of and results in increased degradation of and results in decreased localization of CDH1 protein (PMID 22223758)
- Erlotinib Hydrochloride promotes the reaction [Deoxycholic Acid results in decreased glycosylation of and results in increased degradation of CDH1 protein] (PMID 22223758)
- [6-hydroxy-5-((p- sulfophenyl)azo)-2-naphthalenesulfonic acid disodium salt co-treated with Glycochenodeoxycholic Acid co-treated with Deoxycholic Acid co-treated with Chenodeoxycholic Acid co-treated with Glycodeoxycholic Acid co-treated with Glycocholic Acid] results in decreased expression of CDK1 mRNA (PMID 34589561)
- NRAS affects the reaction [Deoxycholic Acid results in increased expression of CEBPB] (PMID 18444174)
- Ursodeoxycholic Acid inhibits the reaction [Deoxycholic Acid results in increased expression of CEBPB] (PMID 18444174)
- [6-hydroxy-5-((p- sulfophenyl)azo)-2-naphthalenesulfonic acid disodium salt co-treated with Glycochenodeoxycholic Acid co-treated with Deoxycholic Acid co-treated with Chenodeoxycholic Acid co-treated with Glycodeoxycholic Acid co-treated with Glycocholic Acid] results in decreased expression of CEP55 mRNA (PMID 34589561)
- [Glycochenodeoxycholic Acid co-treated with Deoxycholic Acid co-treated with Chenodeoxycholic Acid co-treated with Glycodeoxycholic Acid co-treated with Glycocholic Acid] results in decreased expression of CFHR3 mRNA (PMID 34589561)
- [6-hydroxy-5-((p- sulfophenyl)azo)-2-naphthalenesulfonic acid disodium salt co-treated with Glycochenodeoxycholic Acid co-treated with Deoxycholic Acid co-treated with Chenodeoxycholic Acid co-treated with Glycodeoxycholic Acid co-treated with Glycocholic Acid] results in decreased expression of CFHR4 mRNA (PMID 34589561)
- [Glycochenodeoxycholic Acid co-treated with Deoxycholic Acid co-treated with Chenodeoxycholic Acid co-treated with Glycodeoxycholic Acid co-treated with Glycocholic Acid] results in decreased expression of CFHR4 mRNA (PMID 34589561)
- [Tartrazine co-treated with Glycochenodeoxycholic Acid co-treated with Deoxycholic Acid co-treated with Chenodeoxycholic Acid co-treated with Glycodeoxycholic Acid co-treated with Glycocholic Acid] results in decreased expression of CFHR4 mRNA (PMID 34589561)
- [Triclosan co-treated with Glycochenodeoxycholic Acid co-treated with Deoxycholic Acid co-treated with Chenodeoxycholic Acid co-treated with Glycodeoxycholic Acid co-treated with Glycocholic Acid] results in decreased expression of CFHR4 mRNA (PMID 34589561)
- [Glycochenodeoxycholic Acid co-treated with Deoxycholic Acid co-treated with Chenodeoxycholic Acid co-treated with Glycodeoxycholic Acid co-treated with Glycocholic Acid co-treated with 6-hydroxy-5-((p- sulfophenyl)azo)-2-naphthalenesulfonic acid disodium salt] results in decreased expression of CHI3L1 mRNA (PMID 33819548)
- [Glycochenodeoxycholic Acid co-treated with Deoxycholic Acid co-treated with Chenodeoxycholic Acid co-treated with Glycodeoxycholic Acid co-treated with Glycocholic Acid co-treated with Acetaminophen] results in increased expression of CHI3L1 mRNA (PMID 33819548)
- [Glycochenodeoxycholic Acid co-treated with Deoxycholic Acid co-treated with Chenodeoxycholic Acid co-treated with Glycodeoxycholic Acid co-treated with Glycocholic Acid co-treated with Atazanavir Sulfate] results in decreased expression of CHI3L1 mRNA (PMID 33819548)
- [Glycochenodeoxycholic Acid co-treated with Deoxycholic Acid co-treated with Chenodeoxycholic Acid co-treated with Glycodeoxycholic Acid co-treated with Glycocholic Acid co-treated with Cyclosporine] results in decreased expression of CHI3L1 mRNA (PMID 33819548)
- [Glycochenodeoxycholic Acid co-treated with Deoxycholic Acid co-treated with Chenodeoxycholic Acid co-treated with Glycodeoxycholic Acid co-treated with Glycocholic Acid co-treated with nefazodone] results in decreased expression of CHI3L1 mRNA (PMID 33819548)
- [Triclosan co-treated with Glycochenodeoxycholic Acid co-treated with Deoxycholic Acid co-treated with Chenodeoxycholic Acid co-treated with Glycodeoxycholic Acid co-treated with Glycocholic Acid] results in increased expression of CMPK2 mRNA (PMID 34589561)
- [6-hydroxy-5-((p- sulfophenyl)azo)-2-naphthalenesulfonic acid disodium salt co-treated with Glycochenodeoxycholic Acid co-treated with Deoxycholic Acid co-treated with Chenodeoxycholic Acid co-treated with Glycodeoxycholic Acid co-treated with Glycocholic Acid] results in decreased expression of COL3A1 mRNA (PMID 34589561)
- [6-hydroxy-5-((p- sulfophenyl)azo)-2-naphthalenesulfonic acid disodium salt co-treated with Glycochenodeoxycholic Acid co-treated with Deoxycholic Acid co-treated with Chenodeoxycholic Acid co-treated with Glycodeoxycholic Acid co-treated with Glycocholic Acid] results in decreased expression of CPS1 mRNA (PMID 34589561)
- [Glycochenodeoxycholic Acid co-treated with Deoxycholic Acid co-treated with Chenodeoxycholic Acid co-treated with Glycodeoxycholic Acid co-treated with Glycocholic Acid] results in decreased expression of CPS1 mRNA (PMID 34589561)
- [Tartrazine co-treated with Glycochenodeoxycholic Acid co-treated with Deoxycholic Acid co-treated with Chenodeoxycholic Acid co-treated with Glycodeoxycholic Acid co-treated with Glycocholic Acid] results in decreased expression of CPS1 mRNA (PMID 34589561)
- [Triclosan co-treated with Glycochenodeoxycholic Acid co-treated with Deoxycholic Acid co-treated with Chenodeoxycholic Acid co-treated with Glycodeoxycholic Acid co-treated with Glycocholic Acid] results in decreased expression of CPS1 mRNA (PMID 34589561)
- [6-hydroxy-5-((p- sulfophenyl)azo)-2-naphthalenesulfonic acid disodium salt co-treated with Glycochenodeoxycholic Acid co-treated with Deoxycholic Acid co-treated with Chenodeoxycholic Acid co-treated with Glycodeoxycholic Acid co-treated with Glycocholic Acid] results in decreased expression of CRP mRNA (PMID 34589561)
- [Glycochenodeoxycholic Acid co-treated with Deoxycholic Acid co-treated with Chenodeoxycholic Acid co-treated with Glycodeoxycholic Acid co-treated with Glycocholic Acid] results in decreased expression of CRP mRNA (PMID 34589561)
- [Atazanavir Sulfate co-treated with Glycochenodeoxycholic Acid co-treated with Deoxycholic Acid co-treated with Chenodeoxycholic Acid co-treated with Glycodeoxycholic Acid co-treated with Glycocholic Acid] results in increased expression of CSF1 mRNA (PMID 32152650)
- [Cyclosporine co-treated with Glycochenodeoxycholic Acid co-treated with Deoxycholic Acid co-treated with Chenodeoxycholic Acid co-treated with Glycodeoxycholic Acid co-treated with Glycocholic Acid] results in increased expression of CSF1 mRNA (PMID 32152650)
- [Glycochenodeoxycholic Acid co-treated with Deoxycholic Acid co-treated with Chenodeoxycholic Acid co-treated with Glycodeoxycholic Acid co-treated with Glycocholic Acid co-treated with Acetaminophen] results in increased expression of CSF1 mRNA (PMID 33819548)
- [Glycochenodeoxycholic Acid co-treated with Deoxycholic Acid co-treated with Chenodeoxycholic Acid co-treated with Glycodeoxycholic Acid co-treated with Glycocholic Acid co-treated with Tartrazine] results in increased expression of CSF1 mRNA (PMID 33819548)
- [nefazodone co-treated with Glycochenodeoxycholic Acid co-treated with Deoxycholic Acid co-treated with Chenodeoxycholic Acid co-treated with Glycodeoxycholic Acid co-treated with Glycocholic Acid] results in increased expression of CSF1 mRNA (PMID 32152650)
- [Glycochenodeoxycholic Acid co-treated with Deoxycholic Acid co-treated with Chenodeoxycholic Acid co-treated with Glycodeoxycholic Acid co-treated with Glycocholic Acid co-treated with Acetaminophen] results in decreased expression of CTNNB1 mRNA (PMID 33819548)
- [Glycochenodeoxycholic Acid co-treated with Deoxycholic Acid co-treated with Chenodeoxycholic Acid co-treated with Glycodeoxycholic Acid co-treated with Glycocholic Acid co-treated with Atazanavir Sulfate] results in decreased expression of CTNNB1 mRNA (PMID 33819548)
- [Glycochenodeoxycholic Acid co-treated with Deoxycholic Acid co-treated with Chenodeoxycholic Acid co-treated with Glycodeoxycholic Acid co-treated with Glycocholic Acid co-treated with 6-hydroxy-5-((p- sulfophenyl)azo)-2-naphthalenesulfonic acid disodium salt] results in increased expression of CTTN mRNA (PMID 33819548)
- [Glycochenodeoxycholic Acid co-treated with Deoxycholic Acid co-treated with Chenodeoxycholic Acid co-treated with Glycodeoxycholic Acid co-treated with Glycocholic Acid co-treated with Acetaminophen] results in decreased expression of CTTN mRNA (PMID 33819548)
- [Glycochenodeoxycholic Acid co-treated with Deoxycholic Acid co-treated with Chenodeoxycholic Acid co-treated with Glycodeoxycholic Acid co-treated with Glycocholic Acid co-treated with Atazanavir Sulfate] results in increased expression of CTTN mRNA (PMID 33819548)
- [Glycochenodeoxycholic Acid co-treated with Deoxycholic Acid co-treated with Chenodeoxycholic Acid co-treated with Glycodeoxycholic Acid co-treated with Glycocholic Acid co-treated with Cyclosporine] results in increased expression of CTTN mRNA (PMID 33819548)
- [Glycochenodeoxycholic Acid co-treated with Deoxycholic Acid co-treated with Chenodeoxycholic Acid co-treated with Glycodeoxycholic Acid co-treated with Glycocholic Acid co-treated with nefazodone] results in increased expression of CTTN mRNA (PMID 33819548)
- [Glycochenodeoxycholic Acid co-treated with Deoxycholic Acid co-treated with Chenodeoxycholic Acid co-treated with Glycodeoxycholic Acid co-treated with Glycocholic Acid] results in increased expression of CXCL11 mRNA (PMID 34589561)
- [Triclosan co-treated with Glycochenodeoxycholic Acid co-treated with Deoxycholic Acid co-treated with Chenodeoxycholic Acid co-treated with Glycodeoxycholic Acid co-treated with Glycocholic Acid] results in increased expression of CXCL11 mRNA (PMID 34589561)
- [6-hydroxy-5-((p- sulfophenyl)azo)-2-naphthalenesulfonic acid disodium salt co-treated with Glycochenodeoxycholic Acid co-treated with Deoxycholic Acid co-treated with Chenodeoxycholic Acid co-treated with Glycodeoxycholic Acid co-treated with Glycocholic Acid] results in decreased expression of CXCL13 mRNA (PMID 34589561)
- [Acetaminophen co-treated with Glycochenodeoxycholic Acid co-treated with Deoxycholic Acid co-treated with Chenodeoxycholic Acid co-treated with Glycodeoxycholic Acid co-treated with Glycocholic Acid] results in decreased expression of CXCL13 mRNA (PMID 34589561)
- [Glycochenodeoxycholic Acid co-treated with Deoxycholic Acid co-treated with Chenodeoxycholic Acid co-treated with Glycodeoxycholic Acid co-treated with Glycocholic Acid co-treated with 6-hydroxy-5-((p- sulfophenyl)azo)-2-naphthalenesulfonic acid disodium salt] results in decreased expression of CXCL8 mRNA (PMID 33819548)
- [Glycochenodeoxycholic Acid co-treated with Deoxycholic Acid co-treated with Chenodeoxycholic Acid co-treated with Glycodeoxycholic Acid co-treated with Glycocholic Acid co-treated with Atazanavir Sulfate] results in increased expression of CXCL8 mRNA (PMID 33819548)
- [Glycochenodeoxycholic Acid co-treated with Deoxycholic Acid co-treated with Chenodeoxycholic Acid co-treated with Glycodeoxycholic Acid co-treated with Glycocholic Acid co-treated with Tartrazine] results in increased expression of CXCL8 mRNA (PMID 33819548)
- [Tartrazine co-treated with Glycochenodeoxycholic Acid co-treated with Deoxycholic Acid co-treated with Chenodeoxycholic Acid co-treated with Glycodeoxycholic Acid co-treated with Glycocholic Acid] results in increased expression of CXCL8 mRNA (PMID 34589561)
- [Atazanavir Sulfate co-treated with Glycochenodeoxycholic Acid co-treated with Deoxycholic Acid co-treated with Chenodeoxycholic Acid co-treated with Glycodeoxycholic Acid co-treated with Glycocholic Acid] results in increased expression of CYLD mRNA (PMID 32152650)
- [Cyclosporine co-treated with Glycochenodeoxycholic Acid co-treated with Deoxycholic Acid co-treated with Chenodeoxycholic Acid co-treated with Glycodeoxycholic Acid co-treated with Glycocholic Acid] results in increased expression of CYLD mRNA (PMID 32152650)
- [Glycochenodeoxycholic Acid co-treated with Deoxycholic Acid co-treated with Chenodeoxycholic Acid co-treated with Glycodeoxycholic Acid co-treated with Glycocholic Acid] results in increased expression of CYLD mRNA (PMID 32152650)
- [nefazodone co-treated with Glycochenodeoxycholic Acid co-treated with Deoxycholic Acid co-treated with Chenodeoxycholic Acid co-treated with Glycodeoxycholic Acid co-treated with Glycocholic Acid] results in increased expression of CYLD mRNA (PMID 32152650)
- [6-hydroxy-5-((p- sulfophenyl)azo)-2-naphthalenesulfonic acid disodium salt co-treated with Glycochenodeoxycholic Acid co-treated with Deoxycholic Acid co-treated with Chenodeoxycholic Acid co-treated with Glycodeoxycholic Acid co-treated with Glycocholic Acid] results in increased expression of CYP1A1 mRNA (PMID 34589561)
- [Glycochenodeoxycholic Acid co-treated with Deoxycholic Acid co-treated with Chenodeoxycholic Acid co-treated with Glycodeoxycholic Acid co-treated with Glycocholic Acid co-treated with 6-hydroxy-5-((p- sulfophenyl)azo)-2-naphthalenesulfonic acid disodium salt] results in increased expression of CYP1A1 mRNA (PMID 33819548)
- [Glycochenodeoxycholic Acid co-treated with Deoxycholic Acid co-treated with Chenodeoxycholic Acid co-treated with Glycodeoxycholic Acid co-treated with Glycocholic Acid co-treated with Acetaminophen] results in increased expression of CYP1A1 mRNA (PMID 33819548)
- [Glycochenodeoxycholic Acid co-treated with Deoxycholic Acid co-treated with Chenodeoxycholic Acid co-treated with Glycodeoxycholic Acid co-treated with Glycocholic Acid] results in decreased expression of CYP1A1 mRNA (PMID 33819548)
- [6-hydroxy-5-((p- sulfophenyl)azo)-2-naphthalenesulfonic acid disodium salt co-treated with Glycochenodeoxycholic Acid co-treated with Deoxycholic Acid co-treated with Chenodeoxycholic Acid co-treated with Glycodeoxycholic Acid co-treated with Glycocholic Acid] results in increased expression of CYP1A2 mRNA (PMID 34589561)
- [Glycochenodeoxycholic Acid co-treated with Deoxycholic Acid co-treated with Chenodeoxycholic Acid co-treated with Glycodeoxycholic Acid co-treated with Glycocholic Acid co-treated with 6-hydroxy-5-((p- sulfophenyl)azo)-2-naphthalenesulfonic acid disodium salt] results in increased expression of CYP1A2 mRNA (PMID 33819548)
- [Glycochenodeoxycholic Acid co-treated with Deoxycholic Acid co-treated with Chenodeoxycholic Acid co-treated with Glycodeoxycholic Acid co-treated with Glycocholic Acid co-treated with Atazanavir Sulfate] results in decreased expression of CYP1A2 mRNA (PMID 33819548)
- [Glycochenodeoxycholic Acid co-treated with Deoxycholic Acid co-treated with Chenodeoxycholic Acid co-treated with Glycodeoxycholic Acid co-treated with Glycocholic Acid co-treated with Cyclosporine] results in decreased expression of CYP1A2 mRNA (PMID 33819548)
- [Glycochenodeoxycholic Acid co-treated with Deoxycholic Acid co-treated with Chenodeoxycholic Acid co-treated with Glycodeoxycholic Acid co-treated with Glycocholic Acid co-treated with nefazodone] results in decreased expression of CYP1A2 mRNA (PMID 33819548)
- [Glycochenodeoxycholic Acid co-treated with Deoxycholic Acid co-treated with Chenodeoxycholic Acid co-treated with Glycodeoxycholic Acid co-treated with Glycocholic Acid co-treated with 6-hydroxy-5-((p- sulfophenyl)azo)-2-naphthalenesulfonic acid disodium salt] results in decreased expression of CYP27A1 mRNA (PMID 33819548)
- [Glycochenodeoxycholic Acid co-treated with Deoxycholic Acid co-treated with Chenodeoxycholic Acid co-treated with Glycodeoxycholic Acid co-treated with Glycocholic Acid co-treated with Acetaminophen] results in decreased expression of CYP27A1 mRNA (PMID 33819548)
- [Glycochenodeoxycholic Acid co-treated with Deoxycholic Acid co-treated with Chenodeoxycholic Acid co-treated with Glycodeoxycholic Acid co-treated with Glycocholic Acid co-treated with Atazanavir Sulfate] results in decreased expression of CYP27A1 mRNA (PMID 33819548)
- [Glycochenodeoxycholic Acid co-treated with Deoxycholic Acid co-treated with Chenodeoxycholic Acid co-treated with Glycodeoxycholic Acid co-treated with Glycocholic Acid co-treated with Cyclosporine] results in decreased expression of CYP27A1 mRNA (PMID 33819548)
- [Glycochenodeoxycholic Acid co-treated with Deoxycholic Acid co-treated with Chenodeoxycholic Acid co-treated with Glycodeoxycholic Acid co-treated with Glycocholic Acid co-treated with nefazodone] results in decreased expression of CYP27A1 mRNA (PMID 33819548)
- [Glycochenodeoxycholic Acid co-treated with Deoxycholic Acid co-treated with Chenodeoxycholic Acid co-treated with Glycodeoxycholic Acid co-treated with Glycocholic Acid co-treated with 6-hydroxy-5-((p- sulfophenyl)azo)-2-naphthalenesulfonic acid disodium salt] results in decreased expression of CYP2A6 mRNA (PMID 33819548)
- [Glycochenodeoxycholic Acid co-treated with Deoxycholic Acid co-treated with Chenodeoxycholic Acid co-treated with Glycodeoxycholic Acid co-treated with Glycocholic Acid co-treated with Acetaminophen] results in decreased expression of CYP2A6 mRNA (PMID 33819548)
- [Glycochenodeoxycholic Acid co-treated with Deoxycholic Acid co-treated with Chenodeoxycholic Acid co-treated with Glycodeoxycholic Acid co-treated with Glycocholic Acid co-treated with Atazanavir Sulfate] results in decreased expression of CYP2A6 mRNA (PMID 33819548)
- [Glycochenodeoxycholic Acid co-treated with Deoxycholic Acid co-treated with Chenodeoxycholic Acid co-treated with Glycodeoxycholic Acid co-treated with Glycocholic Acid co-treated with Cyclosporine] results in decreased expression of CYP2A6 mRNA (PMID 33819548)
- [Glycochenodeoxycholic Acid co-treated with Deoxycholic Acid co-treated with Chenodeoxycholic Acid co-treated with Glycodeoxycholic Acid co-treated with Glycocholic Acid co-treated with nefazodone] results in decreased expression of CYP2A6 mRNA (PMID 33819548)
- [Glycochenodeoxycholic Acid co-treated with Deoxycholic Acid co-treated with Chenodeoxycholic Acid co-treated with Glycodeoxycholic Acid co-treated with Glycocholic Acid co-treated with Tartrazine] results in decreased expression of CYP2A6 mRNA (PMID 33819548)
- [Glycochenodeoxycholic Acid co-treated with Deoxycholic Acid co-treated with Chenodeoxycholic Acid co-treated with Glycodeoxycholic Acid co-treated with Glycocholic Acid] results in decreased expression of CYP2A6 mRNA (PMID 33819548)
- [Atazanavir Sulfate co-treated with Glycochenodeoxycholic Acid co-treated with Deoxycholic Acid co-treated with Chenodeoxycholic Acid co-treated with Glycodeoxycholic Acid co-treated with Glycocholic Acid] results in decreased expression of CYP2B6 mRNA (PMID 32152650)
- [Cyclosporine co-treated with Glycochenodeoxycholic Acid co-treated with Deoxycholic Acid co-treated with Chenodeoxycholic Acid co-treated with Glycodeoxycholic Acid co-treated with Glycocholic Acid] results in decreased expression of CYP2B6 mRNA (PMID 32152650)
- [Glycochenodeoxycholic Acid co-treated with Chenodeoxycholic Acid co-treated with Deoxycholic Acid co-treated with Glycodeoxycholic Acid co-treated with Glycocholic Acid] results in decreased expression of CYP2B6 mRNA (PMID 32152650)
- [Glycochenodeoxycholic Acid co-treated with Deoxycholic Acid co-treated with Chenodeoxycholic Acid co-treated with Glycodeoxycholic Acid co-treated with Glycocholic Acid co-treated with Acetaminophen] results in decreased expression of CYP2B6 mRNA (PMID 33819548)
- [Glycochenodeoxycholic Acid co-treated with Deoxycholic Acid co-treated with Chenodeoxycholic Acid co-treated with Glycodeoxycholic Acid co-treated with Glycocholic Acid co-treated with Tartrazine] results in decreased expression of CYP2B6 mRNA (PMID 33819548)
- [Glycochenodeoxycholic Acid co-treated with Deoxycholic Acid co-treated with Chenodeoxycholic Acid co-treated with Glycodeoxycholic Acid co-treated with Glycocholic Acid co-treated with Triclosan] results in decreased expression of CYP2B6 mRNA (PMID 33819548)
- [Glycochenodeoxycholic Acid co-treated with Deoxycholic Acid co-treated with Chenodeoxycholic Acid co-treated with Glycodeoxycholic Acid co-treated with Glycocholic Acid] results in decreased expression of CYP2B6 mRNA (PMID 33819548)
- [nefazodone co-treated with Glycochenodeoxycholic Acid co-treated with Deoxycholic Acid co-treated with Chenodeoxycholic Acid co-treated with Glycodeoxycholic Acid co-treated with Glycocholic Acid] results in decreased expression of CYP2B6 mRNA (PMID 32152650)
- [Glycochenodeoxycholic Acid co-treated with Deoxycholic Acid co-treated with Chenodeoxycholic Acid co-treated with Glycodeoxycholic Acid co-treated with Glycocholic Acid co-treated with Acetaminophen] results in decreased expression of CYP2C18 mRNA (PMID 33819548)
- [Glycochenodeoxycholic Acid co-treated with Deoxycholic Acid co-treated with Chenodeoxycholic Acid co-treated with Glycodeoxycholic Acid co-treated with Glycocholic Acid co-treated with Atazanavir Sulfate] results in decreased expression of CYP2C18 mRNA (PMID 33819548)
- [Glycochenodeoxycholic Acid co-treated with Deoxycholic Acid co-treated with Chenodeoxycholic Acid co-treated with Glycodeoxycholic Acid co-treated with Glycocholic Acid co-treated with Cyclosporine] results in decreased expression of CYP2C18 mRNA (PMID 33819548)
- [Glycochenodeoxycholic Acid co-treated with Deoxycholic Acid co-treated with Chenodeoxycholic Acid co-treated with Glycodeoxycholic Acid co-treated with Glycocholic Acid co-treated with nefazodone] results in decreased expression of CYP2C18 mRNA (PMID 33819548)
- [Glycochenodeoxycholic Acid co-treated with Deoxycholic Acid co-treated with Chenodeoxycholic Acid co-treated with Glycodeoxycholic Acid co-treated with Glycocholic Acid co-treated with Tartrazine] results in decreased expression of CYP2C18 mRNA (PMID 33819548)
- [Glycochenodeoxycholic Acid co-treated with Deoxycholic Acid co-treated with Chenodeoxycholic Acid co-treated with Glycodeoxycholic Acid co-treated with Glycocholic Acid co-treated with 6-hydroxy-5-((p- sulfophenyl)azo)-2-naphthalenesulfonic acid disodium salt] results in decreased expression of CYP2C19 mRNA (PMID 33819548)
- [Glycochenodeoxycholic Acid co-treated with Deoxycholic Acid co-treated with Chenodeoxycholic Acid co-treated with Glycodeoxycholic Acid co-treated with Glycocholic Acid co-treated with Acetaminophen] results in decreased expression of CYP2C19 mRNA (PMID 33819548)
